Phagocytosis enabled by rab28 Drer
GO-CAM causal activity model. Organism: Danio rerio.

Activities:
1. activity of rab28 [mutant phenotype: PMID 35471581]
   is causally upstream of or within vitamin A metabolic process [mutant phenotype: PMID 35471581]

2. activity of rab28 [mutant phenotype: PMID 35471581]
   is causally upstream of or within phagocytosis [mutant phenotype: PMID 35471581]

3. activity of rab28 [mutant phenotype: PMID 35471581]
   is causally upstream of or within regulation of phagosome maturation [mutant phenotype: PMID 35471581]
Other statements:
- molecular_function
- phagocytosis
- rab28
- regulation of phagosome maturation

Gene products: rab28